Noble1998_VentricularCellModel_ModelA (BioModels MODEL1006230089)

Publication: PMID 9487284

This a model from the article:
Improved guinea-pig ventricular cell model incorporating a diadic space, IKr and IKs, and length- and tension-dependent processes.
Noble D, Varghese A, Kohl P, Noble P. Can J Cardiol 1998 Jan;14(1):123-34 9487284 ,
Abstract:
The guinea-pig ventricular cell model, originally developed by Noble et al in 1991, has been greatly extended to include accumulation and depletion of calcium in a diadic space between the sarcolemma and the sarcoplasmic reticulum where, according to contempory understanding, the majority of calcium-induced calcium release is triggered. The calcium in this space is also assumed to play the major role in calcium-induced inactivation of the calcium current. Delayed potassium current equations have been developed to include the rapid (IKr) and slow (IKs) components of the delayed rectifier current based on the data of of Heath and Terrar, along with data from Sanguinetti and Jurkiewicz. Length- and tension-dependent changes in mechanical and electrophysiological processes have been incorporated as described recently by Kohl et al. Drug receptor interactions have started to be developed, using the sodium channel as the first target. The new model has been tested against experimental data on action potential clamp, and on force-interval and duration-interval relations; it has been found to reliably reproduce experimental observations.
This model was taken from the CellML repository and automatically converted to SBML.
The original model was: Noble D, Varghese A, Kohl P, Noble P. (1998) - version=1.0
The original CellML model was created by:
Penny Noble
The University of Oxford


Rules and equations
- d(V_membrane)/dt = (-1) / Cm * (i_Stim + i_K1 + i_to + i_Kr + i_Ks + i_NaK + i_Na + i_b_Na + i_p_Na + i_Ca_L_Na_cyt + i_Ca_L_Na_ds + i_NaCa_cyt + i_NaCa_ds + i_Ca_L_Ca_cyt + i_Ca_L_Ca_ds + i_Ca_L_K_cyt + i_Ca_L_K_ds + i_b_Ca)
- d(xr1)/dt = alpha_xr1 * (1 - xr1) - beta_xr1 * xr1
- d(xr2)/dt = alpha_xr2 * (1 - xr2) - beta_xr2 * xr2
- d(xs)/dt = alpha_xs * (1 - xs) - beta_xs * xs
- d(m)/dt = alpha_m * (1 - m) - beta_m * m
- d(h)/dt = alpha_h * (1 - h) - beta_h * h
- d(d)/dt = speed_d * (alpha_d * (1 - d) - beta_d * d)
- d(f)/dt = speed_f * (alpha_f * (1 - f) - beta_f * f)
- d(f2)/dt = 1 - 1 * (Ca_i_L_type_Ca_channel_f2_gate / (Km_f2 + Ca_i_L_type_Ca_channel_f2_gate) + f2)
- d(f2ds)/dt = R_decay * (1 - (Ca_ds_L_type_Ca_channel_f2ds_gate / (Km_f2ds + Ca_ds_L_type_Ca_channel_f2ds_gate) + f2ds))
- d(s)/dt = alpha_s * (1 - s) - beta_s * s
- d(r)/dt = 333 * (1 / (1 + exp((-(V_transient_outward_current_r_gate + 4)) / 5)) - r)
- d(ActFrac)/dt = PrecFrac * SpeedRel * ActRate - ActFrac * SpeedRel * InactRate
- d(ProdFrac)/dt = ActFrac * SpeedRel * InactRate - SpeedRel * 1 * ProdFrac
- d(Na_i)/dt = (-1) / (1 * V_i * F) * (i_Na + i_p_Na + i_b_Na + 3 * i_NaK + 3 * i_NaCa_cyt + i_Ca_L_Na_cyt + i_Ca_L_Na_ds)
- d(K_i)/dt = (-1) / (1 * V_i * F) * (i_K1 + i_Kr + i_Ks + i_Ca_L_K_cyt + i_Ca_L_K_ds + i_to - 2 * i_NaK)
- d(Ca_i_intracellular_calcium_concentration)/dt = (-1) / (2 * 1 * V_i * F) * (i_Ca_L_Ca_cyt + i_b_Ca - 2 * i_NaCa_cyt - 2 * i_NaCa_ds) + Ca_ds_intracellular_calcium_concentration * V_ds_ratio * Kdecay + i_rel * V_rel_ratio / V_i_ratio - Ca_Calmod - Ca_Trop - i_up
- d(Ca_ds_intracellular_calcium_concentration)/dt = (-1) * i_Ca_L_Ca_ds / (2 * 1 * V_ds_ratio * V_i * F) - Ca_ds_intracellular_calcium_concentration * Kdecay
- d(Ca_up)/dt = V_i_ratio / V_up_ratio * i_up - i_trans
- d(Ca_rel)/dt = V_up_ratio / V_rel_ratio * i_trans - i_rel
- d(Ca_Calmod)/dt = alpha_Calmod * Ca_i_intracellular_calcium_concentration * (Calmod - Ca_Calmod) - beta_Calmod * Ca_Calmod
- d(Ca_Trop)/dt = alpha_Trop * Ca_i_intracellular_calcium_concentration * (Trop - Ca_Trop) - beta_Trop * Ca_Trop
- i_Stim = {stim_amplitude if time >= stim_start and time <= stim_end and time - stim_start - floor((time - stim_start) / stim_period) * stim_period <= stim_duration; otherwise 0}
- E_Na = R * T / F * ln(Na_o / Na_i)
- E_K = R * T / F * ln(K_o / K_i)
- E_Ks = R * T / F * ln((K_o + P_kna * Na_o) / (K_i + P_kna * Na_i))
- E_Ca = 0.5 * R * T / F * ln(Ca_o / Ca_i_intracellular_calcium_concentration)
- E_mh = R * T / F * ln((Na_o + 0.12 * K_o) / (Na_i + 0.12 * K_i))
- i_K1 = g_K1 * K_o / (K_o + K_mk1) * (V_membrane - E_K) / (1 + exp((V_membrane - E_K - 10) * F * 1.25 / (R * T)))
- i_Kr = (g_Kr1 * xr1 + g_Kr2 * xr2) * 1 / (1 + exp((V_membrane + 9) / 22.4)) * (V_membrane - E_K)
- alpha_xr1 = 50 / (1 + exp((-(V_rapid_delayed_rectifier_potassium_current_xr1_gate - 5)) / 9))
- beta_xr1 = 0.05 * exp((-(V_rapid_delayed_rectifier_potassium_current_xr1_gate - 20)) / 15)
- alpha_xr2 = 50 / (1 + exp((-(V_rapid_delayed_rectifier_potassium_current_xr2_gate - 5)) / 9))
- beta_xr2 = 0.4 * exp(-((V_rapid_delayed_rectifier_potassium_current_xr2_gate + 30) / 30)^3)
- i_Ks = g_Ks * xs^2 * (V_membrane - E_Ks)
- alpha_xs = 14 / (1 + exp((-(V_slow_delayed_rectifier_potassium_current_xs_gate - 40)) / 9))
- beta_xs = 1 * exp((-V_slow_delayed_rectifier_potassium_current_xs_gate) / 45)
- i_Na = g_Na * m^3 * h * (V_membrane - E_mh)
- E0_m = V_fast_sodium_current_m_gate + 41
- alpha_m = {2000 if abs(E0_m) < delta_m; otherwise 200 * E0_m / (1 - exp((-0.1) * E0_m))}
- beta_m = 8000 * exp((-0.056) * (V_fast_sodium_current_m_gate + 66))
- alpha_h = 20 * exp((-0.125) * (V_fast_sodium_current_h_gate + 75 - shift_h))
- beta_h = 2000 / (1 + 320 * exp((-0.1) * (V_fast_sodium_current_h_gate + 75 - shift_h)))
- i_p_Na = g_pna * 1 / (1 + exp((-(V_membrane + 52)) / 8)) * (V_membrane - E_Na)
- i_b_Na = g_bna * (V_membrane - E_Na)
- i_Ca_L_Ca_cyt = (1 - FrICa) * 4 * P_Ca_L * d * f * f2 * (V_membrane - 50) * F / (R * T) / (1 - exp((-(V_membrane - 50)) * F * 2 / (R * T))) * (Ca_i_intracellular_calcium_concentration * exp(100 * F / (R * T)) - Ca_o * exp((-(V_membrane - 50)) * F * 2 / (R * T)))
- i_Ca_L_K_cyt = (1 - FrICa) * P_CaK * P_Ca_L * d * f * f2 * (V_membrane - 50) * F / (R * T) / (1 - exp((-(V_membrane - 50)) * F / (R * T))) * (K_i * exp(50 * F / (R * T)) - K_o * exp((-(V_membrane - 50)) * F / (R * T)))
- i_Ca_L_Na_cyt = (1 - FrICa) * P_CaNa * P_Ca_L * d * f * f2 * (V_membrane - 50) * F / (R * T) / (1 - exp((-(V_membrane - 50)) * F / (R * T))) * (Na_i * exp(50 * F / (R * T)) - Na_o * exp((-(V_membrane - 50)) * F / (R * T)))
- i_Ca_L_Ca_ds = FrICa * 4 * P_Ca_L * d * f * f2ds * (V_membrane - 50) * F / (R * T) / (1 - exp((-(V_membrane - 50)) * F * 2 / (R * T))) * (Ca_i_intracellular_calcium_concentration * exp(100 * F / (R * T)) - Ca_o * exp((-(V_membrane - 50)) * F * 2 / (R * T)))
- i_Ca_L_K_ds = FrICa * P_CaK * P_Ca_L * d * f * f2ds * (V_membrane - 50) * F / (R * T) / (1 - exp((-(V_membrane - 50)) * F / (R * T))) * (K_i * exp(50 * F / (R * T)) - K_o * exp((-(V_membrane - 50)) * F / (R * T)))
- i_Ca_L_Na_ds = FrICa * P_CaNa * P_Ca_L * d * f * f2ds * (V_membrane - 50) * F / (R * T) / (1 - exp((-(V_membrane - 50)) * F / (R * T))) * (Na_i * exp(50 * F / (R * T)) - Na_o * exp((-(V_membrane - 50)) * F / (R * T)))
- i_Ca_L = i_Ca_L_Ca_cyt + i_Ca_L_K_cyt + i_Ca_L_Na_cyt + i_Ca_L_Ca_ds + i_Ca_L_K_ds + i_Ca_L_Na_ds
- E0_d = V_L_type_Ca_channel_d_gate + 24 - 5
- alpha_d = {120 if abs(E0_d) < 0.0001; otherwise 30 * E0_d / (1 - exp((-E0_d) / 4))}
- beta_d = {120 if abs(E0_d) < 0.0001; otherwise 12 * E0_d / (exp(E0_d / 10) - 1)}
- E0_f = V_L_type_Ca_channel_f_gate + 34
- alpha_f = {25 if abs(E0_f) < delta_f; otherwise 6.25 * E0_f / (exp(E0_f / 4) - 1)}
- beta_f = 12 / (1 + exp((-1) * (V_L_type_Ca_channel_f_gate + 34) / 4))
- i_b_Ca = g_bca * (V_membrane - E_Ca)
- i_to = g_to * (g_tos + s * (1 - g_tos)) * r * (V_membrane - E_K)
- alpha_s = 0.033 * exp((-V_transient_outward_current_s_gate) / 17)
- beta_s = 33 / (1 + exp((-0.125) * (V_transient_outward_current_s_gate + 10)))
- i_NaK = i_NaK_max * K_o / (K_mK + K_o) * Na_i / (K_mNa + Na_i)
- i_NaCa_cyt = (1 - FRiNaCa) * k_NaCa * (exp(gamma * (n_NaCa - 2) * V_membrane * F / (R * T)) * Na_i^n_NaCa * Ca_o - exp((gamma - 1) * (n_NaCa - 2) * V_membrane * F / (R * T)) * Na_o^n_NaCa * Ca_i_intracellular_calcium_concentration) / ((1 + d_NaCa * (Ca_i_intracellular_calcium_concentration * Na_o^n_NaCa + Ca_o * Na_i^n_NaCa)) * (1 + Ca_i_intracellular_calcium_concentration / 0.0069))
- i_NaCa_ds = FRiNaCa * k_NaCa * (exp(gamma * (n_NaCa - 2) * V_membrane * F / (R * T)) * Na_i^n_NaCa * Ca_o - exp((gamma - 1) * (n_NaCa - 2) * V_membrane * F / (R * T)) * Na_o^n_NaCa * Ca_ds_intracellular_calcium_concentration) / ((1 + d_NaCa * (Ca_ds_intracellular_calcium_concentration * Na_o^n_NaCa + Ca_o * Na_i^n_NaCa)) * (1 + Ca_ds_intracellular_calcium_concentration / 0.0069))
- i_NaCa = i_NaCa_cyt + i_NaCa_ds
- K_1 = K_cyca * K_xcs / K_srca
- K_2 = Ca_i_intracellular_calcium_concentration + Ca_up * K_1 + K_cyca * K_xcs + K_cyca
- i_up = Ca_i_intracellular_calcium_concentration / K_2 * alpha_up - Ca_up * K_1 / K_2 * beta_up
- i_trans = 50 * (Ca_up - Ca_rel)
- VoltDep = exp(0.08 * (V_membrane - 40))
- CaiReg = Ca_i_intracellular_calcium_concentration / (Ca_i_intracellular_calcium_concentration + K_m_Ca_cyt)
- CadsReg = Ca_ds_intracellular_calcium_concentration / (Ca_ds_intracellular_calcium_concentration + K_m_Ca_ds)
- RegBindSite = CaiReg + (1 - CaiReg) * CadsReg
- ActRate = 0 * VoltDep + 500 * RegBindSite^2
- InactRate = 60 + 500 * RegBindSite^2
- SpeedRel = {5 if V_membrane < -50; otherwise 1}
- PrecFrac = 1 - ActFrac - ProdFrac
- i_rel = ((ActFrac / (ActFrac + 0.25))^2 * K_m_rel + K_leak_rate) * Ca_rel
- V_Cell = 3.14159 * radius^2 * length
- V_i_ratio = 1 - V_e_ratio - V_up_ratio - V_rel_ratio
- V_i = V_Cell * V_i_ratio

Parameters
V_membrane (V) = -92.8493; R = 8314.47; T = 310; F = 96485.3; Cm = 9.5e-05; stim_start = 0.1; stim_end = 100000; stim_period = 1; stim_duration = 0.003; stim_amplitude = -3; P_kna = 0.03; K_mk1 = 10
g_K1 = 0.5; g_Kr1 = 0.0021; g_Kr2 = 0.0013; xr1 = 1.03e-05; V_rapid_delayed_rectifier_potassium_current_xr1_gate (V); time_rapid_delayed_rectifier_potassium_current_xr1_gate (time); xr2 = 2e-07; V_rapid_delayed_rectifier_potassium_current_xr2_gate (V); time_rapid_delayed_rectifier_potassium_current_xr2_gate (time); g_Ks = 0.0026; xs = 0.001302; V_slow_delayed_rectifier_potassium_current_xs_gate (V)
time_slow_delayed_rectifier_potassium_current_xs_gate (time); g_Na = 2.5; m = 0.0016203; V_fast_sodium_current_m_gate (V); time_fast_sodium_current_m_gate (time); delta_m = 1e-05; h = 0.994404; shift_h = 0; V_fast_sodium_current_h_gate (V); time_fast_sodium_current_h_gate (time); g_pna = 0.004; g_bna = 0.0006
P_Ca_L = 0.1; P_CaK = 0.002; P_CaNa = 0.01; Km_f2 = 100000; Km_f2ds = 0.001; R_decay = 20; FrICa = 1; d = 0; V_L_type_Ca_channel_d_gate (V); time_L_type_Ca_channel_d_gate (time); speed_d = 3; f = 1
V_L_type_Ca_channel_f_gate (V); time_L_type_Ca_channel_f_gate (time); speed_f = 0.3; delta_f = 0.0001; f2 = 0.93492; Ca_i_L_type_Ca_channel_f2_gate (Ca_i); V_L_type_Ca_channel_f2_gate (V); time_L_type_Ca_channel_f2_gate (time); f2ds = 0.965196; Ca_ds_L_type_Ca_channel_f2ds_gate (Ca_ds); V_L_type_Ca_channel_f2ds_gate (V); time_L_type_Ca_channel_f2ds_gate (time)
g_bca = 0.00025; g_to = 0.005; g_tos = 0; s = 0.994865; V_transient_outward_current_s_gate (V); time_transient_outward_current_s_gate (time); r = 0; V_transient_outward_current_r_gate (V); time_transient_outward_current_r_gate (time); i_NaK_max = 0.7; K_mK = 1; K_mNa = 40
k_NaCa = 0.0005; n_NaCa = 3; d_NaCa = 0; gamma = 0.5; FRiNaCa = 0.001; K_cyca = 0.0003; K_xcs = 0.4; K_srca = 0.5; alpha_up = 0.4; beta_up = 0.03; K_leak_rate = 0.05; K_m_rel = 250
K_m_Ca_cyt = 0.0005; K_m_Ca_ds = 0.01; ActFrac = 0.0042614; ProdFrac = 0.406815; Na_o = 140; Na_i = 7.33212; Ca_o = 2; K_o = 4; K_i = 136.564; Ca_i_intracellular_calcium_concentration (Ca_i) = 1.4e-05; Ca_ds_intracellular_calcium_concentration (Ca_ds) = 1.88e-05; Ca_up = 0.453189
Ca_rel = 0.448193; Ca_Calmod = 0.0005555; Ca_Trop = 0.0003542; Calmod = 0.02; Trop = 0.05; alpha_Calmod = 100000; beta_Calmod = 50; alpha_Trop = 100000; beta_Trop = 200; radius = 0.012; length = 0.074; V_ds_ratio = 0.1
V_rel_ratio = 0.1; V_e_ratio = 0.4; V_up_ratio = 0.01; Kdecay = 10